MNXR132929: reaction in the MetaNetX namespace

Reaction: butanenitrile (MNXM16414) + H2O (WATER) = butanal oxime (MNXM45044)
Mass and charge balanced.
Compounds:
- butanenitrile (MNXM16414; chebi:51937), C4H7N, charge 0, SMILES CCCC#N
- H2O (WATER; mnx:WATER), H2O, charge 0, SMILES [H]O[H]
- butanal oxime (MNXM45044; chebi:59012), C4H9NO, charge 0, SMILES CCCC=NO
EC numbers: 4.3.1; 4.99.1.5 (Transferred entry: 4.8.1.2)

The same reaction in each source database:
- SABIO-RK 6760: n-Butyraldoxime = H2O + n-Butyronitrile
